RBBP8-BRCA1
Signalling relations curated in SPIKE. Organism: Homo sapiens.
Involved in DSBR Abraxas and RAP80 Form a BRCA1 Protein Complex Required for the DNA Damage Response Science. 2007 May 25;316(5828):1194-8.

- Complex with members: BRCA1, RBBP8